Relations of Homo sapiens RGS3 in Comparative Toxicogenomics Database, through Pathway Commons
Pathway Commons computed the links between genes from records about chemicals. Many just mean that two genes share a chemical or a treatment in the cited papers.

RGS3 changes the state of MAPK1 [PMID 18977218]; MAPK3 [PMID 18977218].
RGS3 has its expression controlled by AGT.
RGS3 is affected by (-)-demecolcine [PMID 23649840]; 17beta-estradiol [PMID 17404688, 20660070, 23019147]; 2-palmitoylglycerol [PMID 37199045]; 3-methylcholanthrene [PMID 20348232]; CGP 52608 [PMID 28238834]; FR900359 [PMID 37730182]; Tungsten carbide [PMID 23052192]; acrylamide [PMID 30807115, 32763439]; afimoxifene [PMID 16849584]; aflatoxin B1 [PMID 27153756]; aristolochic acid A [PMID 33212167]; benzo[a]pyrene [PMID 21714911]; bis(2-ethylhexyl) phthalate [PMID 31163220]; bisphenol A [PMID 32387340]; calcitriol [PMID 21592394]; cisplatin [PMID 19561079, 21151649, 27392435]; cobalt atom [PMID 23052192]; crocidolite asbestos [PMID 17331233]; cyclosporin A [PMID 27989131]; diazinon [PMID 22964155]; dicrotophos [PMID 28302478]; folic acid [PMID 21867686]; hydrogen peroxide [PMID 23410634]; menadione [PMID 23410634]; methylmercury chloride [PMID 28001369].
RGS3 is affected by paracetamol [PMID 21420995, 29067470, 33387578]; perfluorooctanoic acid [PMID 36326898]; progesterone [PMID 17404688, 20660070]; silicon dioxide [PMID 25351596, 25895662]; tert-butyl hydroperoxide [PMID 23410634]; testosterone [PMID 21592394]; trichostatin A [PMID 24935251]; valproic acid [PMID 28001369, 29154799]; valsartan [PMID 19225232].
RGS3 is in a complex with AHR; RORA.